Relations of Homo sapiens GRHL1 in PhosphoSitePlus, through Pathway Commons

GRHL1 has its phosphorylation controlled by MAPK3 [PMID 20736484, 33931584].